MNXR176553: RXN-13004.c

Reaction: N-hydroxypentahomomethionine (MNXM4732) + O2 (MNXM735438) + NADPH (MNXM738702) = NADP(+) (MNXM5) + N,N-dihydroxy-L-pentahomomethionine (MNXM736680) + H2O (WATER)
Mass and charge balanced.
Compounds:
- N-hydroxypentahomomethionine (MNXM4732; chebi:50763), C10H21NO3S, charge 0, SMILES CSCCCCCCCC(NO)C(=O)O
- O2 (MNXM735438; chebi:15379), O2, charge 0, SMILES O=O
- NADPH (MNXM738702; chebi:57783), C21H26N7O17P3, charge -4, SMILES NC(=O)C1=CN([C@@H]2O[C@H](COP(=O)([O-])OP(=O)([O-])OC[C@H]3O[C@@H](N4C=NC5=C4N=CN=C5N)[C@H](OP(=O)([O-])[O-])[C@@H]3O)[C@@H](O)[C@H]2O)C=CC1
- NADP(+) (MNXM5; chebi:58349), C21H25N7O17P3, charge -3, SMILES NC(=O)C1=CC=C[N+]([C@@H]2O[C@H](COP(=O)([O-])OP(=O)([O-])OC[C@H]3O[C@@H](N4C=NC5=C4N=CN=C5N)[C@H](OP(=O)([O-])[O-])[C@@H]3O)[C@@H](O)[C@H]2O)=C1
- N,N-dihydroxy-L-pentahomomethionine (MNXM736680; chebi:134671), C10H20NO4S, charge -1, SMILES CSCCCCCCC[C@@H](C(=O)[O-])N(O)O
- H2O (WATER; mnx:WATER), H2O, charge 0, SMILES [H]O[H]
EC numbers: 1.14.13.-

The same reaction in each source database:
- ModelSEED rxn23306 (RXN-13004.c): NADPH + O2 + H+ + N-hydroxypentahomomethionine = H2O + NADP + N,N-dihydroxypentahomomethionine
